Oda2006_TollLikeR (BioModels MODEL2463683119) (part 3 of 5)

Publication: PMID 16738560

50. re120 (heterodimer association): TICAM1* [ ] + TRAF6 [ ] (s62) + RIP1 [ ] => Complex(RIP1/TRAF6/TICAM1*) [ ]
   inhibitor: RIP3 [ ]
   PMID: 14530355 PMID: 15064760
51. re121 (heterodimer association): IRAK1 [ ] + TOLLIP [ ] => Complex(TOLLIP/IRAK1) [ ]
   PMID: 11751856 PMID: 10854325
52. re125: TOLLIP (phosphorylated) [ ] => TOLLIP (phosphorylated, ubiquitinated) [ ]
   PMID: 11751856
53. re126: TOLLIP (phosphorylated, ubiquitinated) [ ] => a523_degraded [ ]
   PMID: 11751856
54. re127 (heterodimer association): Complex(TIR domain/MyD88/IRAK4) [ ] + IRAK1 [ ] => Complex(IRAK1/IRAK4/MyD88/TIR domain) [ ]
   PMID: 9430229 PMID: 11960013
55. re128: Complex(IRAK1/IRAK4/MyD88/TIR domain) [ ] => Complex(IRAK1/IRAK4/MyD88/TIR domain) (phosphorylated) [ ]
   inhibitor: Complex(MyD88s/MyD88) [ ]
   possible inhibitor: SOCS1 [ ]
   catalyst: Complex(IRAK1/IRAK4/MyD88/TIR domain) [ ]
   PMID: 11909531 PMID: 12538665 PMID: 15928677 PMID: 11960013 PMID: 14625308
56. re129: Complex(IRAK1/IRAK4/MyD88/TIR domain) (phosphorylated) [ ] => Complex(IRAK1/IRAK4/MyD88/TIR domain) (phosphorylated, phosphorylated) [ ]
   catalyst: Complex(IRAK1/IRAK4/MyD88/TIR domain) (phosphorylated) [ ]
   PMID: 14625308
57. re130 (heterodimer association): Complex(IRAK1/IRAK4/MyD88/TIR domain) (phosphorylated, phosphorylated) [ ] + TRAF6 [ ] (s62) + TIFA [ ] + Ubc13 [ ] + Uev1A [ ] => Complex(TRAF6/IRAK1/TIFA/Uev1A/Ubc13/IRAK4/MyD88/TIR domain) (phosphorylated, phosphorylated) [ ]
   PMID: 12566447 PMID: 12242293 PMID: 11057907
58. re131 (heterodimer association): Complex(TIR domain/TIRAP/MyD88/IRAK4) [ ] + Complex(TOLLIP/IRAK1) [ ] => Complex(TIR domain/TIRAP/MyD88/IRAK4/IRAK1/TOLLIP) [ ]
   PMID: 11751856 PMID: 9430229
59. re132: Complex(TIR domain/TIRAP/MyD88/IRAK4/IRAK1/TOLLIP) [ ] => Complex(TIR domain/TIRAP/MyD88/IRAK4/IRAK1/TOLLIP) (phosphorylated) [ ]
   catalyst: Complex(TIR domain/TIRAP/MyD88/IRAK4/IRAK1/TOLLIP) [ ]
   inhibitor: Complex(MyD88s/MyD88) [ ]
   possible inhibitor: SOCS1 [ ]
   PMID: 11960013 PMID: 11751856 PMID: 11909531 PMID: 12538665 PMID: 15928677 PMID: 14625308
60. re133: Complex(TIR domain/TIRAP/MyD88/IRAK4/IRAK1/TOLLIP) (phosphorylated) [ ] => Complex(TIR domain/TIRAP/MyD88/IRAK4/IRAK1/TOLLIP) (phosphorylated, phosphorylated) [ ]
   catalyst: Complex(TIR domain/TIRAP/MyD88/IRAK4/IRAK1/TOLLIP) (phosphorylated) [ ]
   PMID: 11751856 PMID: 14625308
61. re134 (dissociation): Complex(TIR domain/TIRAP/MyD88/IRAK4/IRAK1/TOLLIP) (phosphorylated, phosphorylated) [ ] => Complex(IRAK1/IRAK4/MyD88/TIRAP/TIR domain) (phosphorylated, phosphorylated) [ ] + TOLLIP (phosphorylated) [ ]
   catalyst: Complex(TIR domain/TIRAP/MyD88/IRAK4/IRAK1/TOLLIP) (phosphorylated, phosphorylated) [ ]
   PMID: 11751856
62. re136 (dissociation): Complex(TRAF6/IRAK1/TIFA/Uev1A/Ubc13/IRAK4/MyD88/TIR domain) (phosphorylated, phosphorylated) [ ] => Complex(TIR domain/MyD88/IRAK4) [ ] + Complex(IRAK1/TRAF6/TIFA/Ubc13/Uev1A) (phosphorylated, phosphorylated) [ ]
   possible catalysts: pellino1 [ ], pellino2 [ ]
   inhibitor: IRAK-M [ ]
   possible inhibitors: IRAK2c [ ], IRAK2d [ ]
   PMID: 12496252 PMID: 12893815 PMID: 12150927 PMID: 10383454 PMID: 15082713 PMID: 14625308
63. re137 (dissociation): Complex(IRAK1/TRAF6/TIFA/Uev1A/Ubc13/IRAK4/MyD88/TIRAP/TIR domain) (phosphorylated, phosphorylated) [ ] => Complex(TIR domain/TIRAP/MyD88/IRAK4) [ ] + Complex(IRAK1/TRAF6/TIFA/Ubc13/Uev1A) (phosphorylated, phosphorylated) [ ]
   possible catalysts: pellino1 [ ], pellino2 [ ]
   possible inhibitors: IRAK2c [ ], IRAK2d [ ]
   inhibitor: IRAK-M [ ]
   PMID: 12496252 PMID: 12893815 PMID: 12150927 PMID: 10383454 PMID: 15082713 PMID: 14625308
64. re138: Complex(IRAK1/TRAF6/TIFA/Ubc13/Uev1A) (phosphorylated, phosphorylated) [ ] => Complex(IRAK1/TRAF6/TIFA/Ubc13/Uev1A) (phosphorylated, phosphorylated, ubiquitinated, ubiquitinated) [ ]
   catalyst: Complex(IRAK1/TRAF6/TIFA/Ubc13/Uev1A) (phosphorylated, phosphorylated) [ ]
   PMID: 11057907
65. re139: Complex(IRAK1/TRAF6/TIFA/Ubc13/Uev1A) (phosphorylated, phosphorylated, ubiquitinated, ubiquitinated) [ ] => Complex(IRAK1/TRAF6/TIFA/Ubc13/Uev1A) (phosphorylated, phosphorylated) [ ]
   catalyst: CYLD [ ]
   PMID: 15327770
66. re140 (heterodimer association): Complex(IRAK1/TRAF6/TIFA/Ubc13/Uev1A) (phosphorylated, phosphorylated, ubiquitinated, ubiquitinated) [ ] + Complex(TAB2_br_TAB3/TAK1/TAB1) [ ] => Complex(IRAK1/TRAF6/TIFA/Ubc13/Uev1A/TAB2_br_TAB3/TAK1/TAB1) (phosphorylated, phosphorylated, ubiquitinated, ubiquitinated) [ ]
   PMID: 15327770 PMID: 12242293
67. re141 (unknown transition): Complex(IRAK1/TRAF6/TIFA/Ubc13/Uev1A/TAB2_br_TAB3/TAK1/TAB1) (phosphorylated, phosphorylated, ubiquitinated, ubiquitinated) [ ] => Complex(IRAK1/TRAF6/TIFA/Ubc13/Uev1A/TAB2_br_TAB3/TAK1/TAB1) (phosphorylated, phosphorylated, ubiquitinated, ubiquitinated, phosphorylated, phosphorylated) [ ]
   PMID: 12242293
68. re142 (dissociation): Complex(IRAK1/TRAF6/TIFA/Ubc13/Uev1A/TAB2_br_TAB3/TAK1/TAB1) (phosphorylated, phosphorylated, ubiquitinated, ubiquitinated, phosphorylated, phosphorylated) [ ] => Complex(Ubc13/Uev1A/TRAF6/TAB2_br_TAB3/TAK1/TAB1) (ubiquitinated, phosphorylated, phosphorylated) [ ] + IRAK1 (phosphorylated, phosphorylated, ubiquitinated) [ ] + TIFA [ ]
   PMID: 12242293
69. re143: Complex(Rac1/GDP) [ ] + GTP [ ] => Complex(Rac1/GTP) [ ] + GDP [ ]
   possible catalysts: Complex(TLR2/TLR2 ligand) [ ], Complex(GTP/Ras) [ ]
   catalyst: Vav1 (phosphorylated) [ ]
   inhibitor: RhoGDI [ ]
   PMID: 11101877 PMID: 8990121 PMID: 7565796 PMID: 10816416
70. re144: Complex(Rac1/GTP) [ ] => Complex(Rac1/GDP) [ ] + Pi [ ]
   catalyst: Complex(Rac1/GTP) [ ]
   PMID: 10816416
71. re145: Complex(Cdc42/GDP) [ ] + GTP [ ] => Complex(Cdc42/GTP) [ ] + GDP [ ]
   possible catalyst: Complex(TLR2/TLR2 ligand) [ ]
   catalyst: Vav1 (phosphorylated) [ ]
   PMID: 11101877 PMID: 1565462 PMID: 10816416
72. re146: Complex(Cdc42/GTP) [ ] => Complex(Cdc42/GDP) [ ] + Pi [ ]
   catalyst: Complex(Cdc42/GTP) [ ]
   PMID: 10816416
73. re148 (heterodimer association): TLR2 [ ] + TLR2 ligand [default] => Complex(TLR2/TLR2 ligand) [ ]
   catalyst: CD14 [ ]
   PMID: 15241424 PMID: 11502220
74. re149 (unknown transition): Complex(TLR2/TLR2 ligand) [ ] => Complex(TLR2/TLR2 ligand) (phosphorylated, phosphorylated) [ ]
   PMID: 11101877
75. re153: PI4,5-P_sub_2 [ ] => PI3,4,5-P_sub_3 [ ]
   catalyst: Complex(PI3K (p110)/PI3K(p85)*) [ ]
   PMID: 8399352 PMID: 10358929 PMID: 11395417
76. re159 (unknown transition): MyD88 [ ] (s1470) => MyD88 (phosphorylated) [ ]
   possible catalyst: Complex(TLR4 ligand/TLR4/MD-2) [ ]
   PMID: 12616480
77. re161 (heterodimer association): Complex(TLR4/MD-2) [ ] + TLR4 ligand [default] => Complex(TLR4 ligand/TLR4/MD-2) [ ]
   catalysts: CD14 [ ], LBP [ ]
   PMID: 12960171 PMID: 15241424 PMID: 15596121
78. re162 (heterodimer association): TLR1 [ ] + TLR2 [ ] + TLR1/2 ligand [default] => Complex(TLR1/TLR2/TLR1/2 ligand) [ ]
   PMID: 15241424
79. re163 (heterodimer association): TLR2 [ ] + TLR6 [ ] + TLR2/6 ligand [default] => Complex(TLR6/TLR2/TLR2/6 ligand) [ ]
   PMID: 15241424
80. re164: Complex(IKK_alpha/IKK_beta/IKK_gamma) [ ] (s193) => Complex(IKK_alpha/IKK_beta/IKK_gamma) (phosphorylated) [ ]
   catalysts: Akt (phosphorylated, phosphorylated) [ ], NIK (phosphorylated) [ ], Complex(Ubc13/Uev1A/TRAF6/TAB2_br_TAB3/TAK1/TAB1) (ubiquitinated, phosphorylated, ubiquitinated, phosphorylated, phosphorylated) [ ]
   inhibitor: RKIP [ ]
   PMID: 10485710 PMID: 15502405 PMID: 11585904 PMID: 9520401 PMID: 15800029 PMID: 10094049
81. re165: MKK1 [ ] => MKK1 (phosphorylated, phosphorylated) [ ]
   catalysts: TPL2_br_(p58) (phosphorylated) [ ], MEKK1* [ ]
   inhibitor: RKIP [ ]
   PMID: 11585904 PMID: 7624324 PMID: 11163183
82. re168: Vav1 [ ] => Vav1 (phosphorylated) [ ]
   catalysts: BTK* (phosphorylated, phosphorylated) [ ], src-related_br_tyrosine kinase* [ ]
   PMID: 14749335 PMID: 8990121 PMID: 9201297
83. re169: src-related_br_tyrosine kinase [ ] => src-related_br_tyrosine kinase* [ ]
   possible catalyst: Complex(TLR9/TLR9 ligand) [late endosome]
   PMID: 14749335
84. re173 (heterodimer association): TLR7 ligand [default] + TLR7 [endosome] => Complex(TLR7/TLR7 ligand) [endosome]
85. re174 (heterodimer association): TLR8 ligand [default] + TLR8 [endosome] => Complex(TLR8/TLR8 ligand) [endosome]
86. re175 (transport): TLR9 [ER] => TLR9 [early endosome]
   PMID: 14716310
87. re176 (heterodimer association): TLR9 ligand [early endosome] + TLR9 [early endosome] => Complex(TLR9/TLR9 ligand) [late endosome]
   catalyst: Complex(NSF/Syntaxin 13/EEA1/PI(3)P/Rab5/GTP) [early endosome]
   PMID: 15241424 PMID: 10891392 PMID: 14751759 PMID: 10458612
88. re177 (heterodimer association): TLR1 [ ] + TLR10 [ ] + TLR1/10 ligand [default] => Complex(TLR1/TLR10/TLR1/10 ligand) [ ]
   PMID: 15728506
89. re178 (heterodimer association): TLR2 [ ] + TLR10 [ ] + TLR2/10 ligand [default] => Complex(TLR2/TLR10/TLR2/10 ligand) [ ]
   PMID: 15728506
90. re179 (heterodimer association): TLR10 ligand [default] + TLR10 [ ] => Complex(TLR10/TLR10 ligand) [ ]
   PMID: 15728506
91. re180 (heterodimer association): TLR5 ligand [default] + TLR5 [ ] => Complex(TLR5/TLR5 ligand) [ ]
   PMID: 15241424
92. re181 (heterodimer association): TLR3 ligand [default] + TLR3 [vesicle] => Complex(TLR3/TLR3 ligand) [vesicle]
   PMID: 15241424
93. re182 (heterodimer association): TLR11 [ ] + TLR11 ligand [default] => Complex(TLR11/TLR11 ligand) [ ]
94. re183: Complex(GDP/Ras) [ ] + GTP [ ] => Complex(GTP/Ras) [ ] + GDP [ ]
   possible catalysts: CpG DNA [ ], Complex(TLR9/TLR9 ligand) [late endosome]
   PMID: 12867418
95. re184: Complex(GTP/Ras) [ ] => Complex(GDP/Ras) [ ] + Pi [ ]
   catalyst: Complex(GTP/Ras) [ ]
   PMID: 15367757
96. re187 (transport): TLR9 ligand [default] => TLR9 ligand [early endosome]
97. re188 (heterodimer association): Complex(GTP/Ras) [ ] + Rin1 [ ] => Complex(Rin1/Ras/GTP) [ ]
   PMID: 7862125
98. re189: Complex(Rab5/GTP) [ ] => Complex(Rab5/GDP) [ ] + Pi [ ]
   catalyst: Complex(Rab5/GTP) [ ]
99. re190: Complex(Rab5/GDP) [ ] + GTP [ ] => Complex(Rab5/GTP) [ ] + GDP [ ]
   possible catalyst: Complex(Rin1/Ras/GTP) [ ]
   catalyst: Complex(Rabaptin-5/Rabex-5) [ ]
   PMID: 10891392 PMID: 11452015
100. re191 (heterodimer association): Complex(Rab5/GTP) [ ] + Complex(PI3K(Vps34p)/PI3K(p150)) [ ] => Complex(PI3K(Vps34p)/PI3K(p150)/Rab5/GTP) [ ]
   PMID: 14751759 PMID: 12119352 PMID: 12010460
101. re195: PI [early endosome] => PI(3)P [early endosome]
   catalyst: Complex(PI3K(Vps34p)/PI3K(p150)/Rab5/GTP) [ ]
   PMID: 14751759 PMID: 10891392
102. re198 (heterodimer association): Rabex-5 [ ] + Rabaptin-5 [ ] => Complex(Rabaptin-5/Rabex-5) [ ]
   PMID: 11452015
103. re200: 2 EEA1 [ ] (s491) => EEA1 [ ] (s521)
   PMID: 10024533
104. re201 (heterodimer association): EEA1 [ ] (s521) + PI(3)P [early endosome] => Complex(EEA1/PI(3)P) [early endosome]
   PMID: 14751759 PMID: 10891392 PMID: 10024533
105. re203 (heterodimer association): Syntaxin 13 [ ] + NSF [ ] => Complex(NSF/Syntaxin 13) [ ]
   PMID: 10891392 PMID: 10458612
106. re217: ERK1_br_ERK2 [ ] => ERK1_br_ERK2 (phosphorylated, phosphorylated) [ ] (s572)
   catalysts: MKK1 (phosphorylated, phosphorylated) [ ], Complex(TRIP6/RIP2/NOD1*) [ ]
   PMID: 15657077
107. re225: full-length_br_MEKK1 [ ] => MEKK1 [ ]
   catalyst: Complex(IRAK1/TRAF6/ECSIT/TIFA/Ubc13/Uev1A) (phosphorylated, phosphorylated, ubiquitinated, ubiquitinated) [ ]
   possible catalyst: caspase 3 [ ]
   PMID: 10465784 PMID: 9244305 PMID: 9576928
108. re227 (unknown transition): PI4,5-P_sub_2 [ ] => PI3,4,5-P_sub_3 [ ]
   PMID: 15081522
109. re229: Src kinases [ ] => Src kinases* [ ]
   possible catalyst: Complex(TLR4 ligand/TLR4/MD-2) [ ]
   PMID: 7515809 PMID: 10565609 PMID: 14515267 PMID: 9151903 PMID: 16140274 PMID: 3141554 PMID: 1373483 PMID: 7691802
110. re232: PLC_gamma [ ] => PLC_gamma (phosphorylated) [ ]
   catalyst: BTK* (phosphorylated, phosphorylated) [ ]
   PMID: 15081522 PMID: 14555292 PMID: 15064239
111. re233 (dissociation): PI4,5-P_sub_2 [ ] => IP3 [ ] + DAG [ ]
   catalysts: PLC_gamma (phosphorylated) [ ], PLC_beta_  II* [ ]
   PMID: 9182519
112. re234 (heterodimer association): IBtk [ ] + BTK [ ] => Complex(IBtk/BTK) [ ]
   PMID: 11577348 PMID: 15081522
113. re235 (heterodimer association): Sab [ ] + BTK [ ] => Complex(Sab/BTK) [ ]
   PMID: 10339589 PMID: 15081522
114. re236 (unknown transition): c-Cbl [ ] => c-Cbl (phosphorylated) [ ]
   possible catalyst: Src kinases* [ ]
   PMID: 11893076 PMID: 11994282
115. re239: BTK (phosphorylated, phosphorylated, ubiquitinated) [ ] => a1115_degraded [ ]
116. re242 (heterodimer association): TPL2_br_(p58) [ ] + TPL2_br_(p52) [ ] + NF-_kappa_ B1_br_(p105) [ ] => Complex(TPL2_br_(p58)/TPL2_br_(p52)/NF-_kappa_ B1_br_(p105)) [ ]
   PMID: 15699325
117. re243: Complex(TPL2_br_(p58)/TPL2_br_(p52)/NF-_kappa_ B1_br_(p105)) [ ] => Complex(TPL2_br_(p58)/TPL2_br_(p52)/NF-_kappa_ B1_br_(p105)) (phosphorylated) [ ]
   catalyst: Complex(IKK_alpha/IKK_beta/IKK_gamma) (phosphorylated, phosphorylated) [ ]
   PMID: 15699325 PMID: 15466476 PMID: 15778223 PMID: 15199157
118. re244 (dissociation): Complex(TPL2_br_(p58)/TPL2_br_(p52)/NF-_kappa_ B1_br_(p105)) (phosphorylated) [ ] => TPL2_br_(p58) (phosphorylated) [ ] + Complex(TPL2_br_(p52)/NF-_kappa_ B1_br_(p105)) [ ]
   PMID: 15699325
119. re245: TPL2_br_(p58) (phosphorylated) [ ] => a1159_degraded [ ]
   PMID: 15699325
120. re249: TPL2_br_(p52) [ ] => a1146_degraded [ ]
121. re251 (unknown transition): Raf-1 (phosphorylated, phosphorylated) [ ] => Raf-1 (phosphorylated, phosphorylated, phosphorylated, phosphorylated) [ ]
   PMID: 12551923
122. re252: Raf-1 (phosphorylated, phosphorylated, phosphorylated, phosphorylated) [ ] => Raf-1 (phosphorylated, phosphorylated, phosphorylated, phosphorylated, phosphorylated) [ ]
   catalyst: Akt (phosphorylated, phosphorylated) [ ]
   PMID: 10576742 PMID: 11443134
123. re253: Raf-1 [ ] => Raf-1 (phosphorylated) [ ]
   catalyst: Akt (phosphorylated, phosphorylated) [ ]
   PMID: 12127063
124. re255 (heterodimer association): PP2A_br_A subunit [ ] + PP2A_br_C subunit [ ] => Complex(PP2A_br_A subunit/PP2A_br_C subunit) [ ]
   PMID: 12932319
125. re256 (heterodimer association): PP2A_br_B subunit [ ] + Complex(PP2A_br_A subunit/PP2A_br_C subunit) [ ] => Complex(PP2A_br_B subunit/PP2A_br_C subunit/PP2A_br_A subunit) [ ]
   possible catalyst: Complex(Ras/GTP/TLR9/TLR9 ligand) [ ]
   PMID: 12932319
126. re258: KSR1 [ ] => KSR1 (phosphorylated) [ ]
   catalyst: C-TAK1 [ ]
   PMID: 11741534
127. re259 (heterodimer association): KSR1 (phosphorylated) [ ] + 14-3-3 [ ] + MKK1 [ ] => Complex(14-3-3/KSR1/MKK1) (phosphorylated) [ ]
   PMID: 12932319
128. re260 (dissociation): Complex(14-3-3/KSR1/MKK1) (phosphorylated) [ ] => Complex(KSR1/MKK1) [ ] + 14-3-3 [ ]
   catalyst: Complex(PP2A_br_B subunit/PP2A_br_C subunit/PP2A_br_A subunit) [ ]
   PMID: 12932319
129. re262: Complex(KSR1/MKK1/Raf-1/ERK1_br_ERK2) (phosphorylated, phosphorylated, phosphorylated, phosphorylated) [ ] => Complex(ERK1_br_ERK2/MKK1/Raf-1/KSR1) (phosphorylated, phosphorylated, phosphorylated, phosphorylated, phosphorylated) [ ]
   catalyst: PAK1* (phosphorylated) [ ]
   PMID: 9351825
130. re263: Complex(ERK1_br_ERK2/MKK1/Raf-1/KSR1) (phosphorylated, phosphorylated, phosphorylated, phosphorylated, phosphorylated) [ ] => Complex(KSR1/MKK1/Raf-1/ERK1_br_ERK2) (phosphorylated, phosphorylated, phosphorylated, phosphorylated, phosphorylated, phosphorylated, phosphorylated) [ ]
   catalyst: Complex(ERK1_br_ERK2/MKK1/Raf-1/KSR1) (phosphorylated, phosphorylated, phosphorylated, phosphorylated, phosphorylated) [ ]
   PMID: 9351825
131. re264: Complex(KSR1/MKK1/Raf-1/ERK1_br_ERK2) (phosphorylated, phosphorylated, phosphorylated, phosphorylated, phosphorylated, phosphorylated, phosphorylated) [ ] => Complex(KSR1/MKK1/Raf-1/ERK1_br_ERK2) (phosphorylated, phosphorylated, phosphorylated, phosphorylated, phosphorylated, phosphorylated, phosphorylated, phosphorylated, phosphorylated) [ ]
   catalyst: Complex(KSR1/MKK1/Raf-1/ERK1_br_ERK2) (phosphorylated, phosphorylated, phosphorylated, phosphorylated, phosphorylated, phosphorylated, phosphorylated) [ ]
   PMID: 8393135 PMID: 1411546
132. re266 (dissociation): Complex(KSR1/MKK1/Raf-1/ERK1_br_ERK2) (phosphorylated, phosphorylated, phosphorylated, phosphorylated, phosphorylated, phosphorylated, phosphorylated, phosphorylated, phosphorylated) [ ] => Complex(Raf-1/MKK1/KSR1) (phosphorylated, phosphorylated, phosphorylated, phosphorylated, phosphorylated, phosphorylated, phosphorylated) [ ] + ERK1_br_ERK2 (phosphorylated, phosphorylated) [ ] (s572)
133. re268 (transport): ERK1_br_ERK2 (phosphorylated, phosphorylated) [ ] (s1497) => ERK1_br_ERK2 (phosphorylated, phosphorylated) [  ]
   PMID: 10508167 PMID: 1545823 PMID: 8394846 PMID: 8394845
134. re269: ERK1_br_ERK2 (phosphorylated, phosphorylated) [ ] (s572) => ERK1_br_ERK2 (phosphorylated, phosphorylated) [ ] (s1497)
   PMID: 10508167
135. re270 (unknown transition): Raf-1 (phosphorylated, phosphorylated, phosphorylated, phosphorylated, phosphorylated) [ ] => Raf-1 (phosphorylated) [ ]
136. re271: NIK [ ] => NIK (phosphorylated) [ ]
   possible catalyst: TPL2_br_(p58) (phosphorylated) [ ]
   catalyst: Complex(Ubc13/Uev1A/TRAF6/TAB2_br_TAB3/TAK1/TAB1) (ubiquitinated, phosphorylated, ubiquitinated, phosphorylated, phosphorylated) [ ]
   PMID: 11438700 PMID: 10072079 PMID: 10094049
137. re272 (heterodimer association): TPL2_br_(p58) (phosphorylated) [ ] + KSR2 [ ] => Complex(KSR2/TPL2_br_(p58)) (phosphorylated) [ ]
   PMID: 12975377
138. re294 (heterodimer association): ECSIT [ ] + Complex(IRAK1/TRAF6/TIFA/Ubc13/Uev1A) (phosphorylated, phosphorylated, ubiquitinated, ubiquitinated) [ ] => Complex(IRAK1/TRAF6/ECSIT/TIFA/Ubc13/Uev1A) (phosphorylated, phosphorylated, ubiquitinated, ubiquitinated) [ ]
   PMID: 10465784
139. re301 (unknown transition): Complex(TLR3/TLR3 ligand) [vesicle] => Complex(TLR3/TLR3 ligand) (phosphorylated, phosphorylated) [vesicle]
   PMID: 15502848
140. re303 (transport): Akt (phosphorylated, phosphorylated) [ ] => Akt (phosphorylated, phosphorylated) [  ]
   PMID: 10899305
141. re304: Complex(RhoA/GDP) [ ] + GTP [ ] => Complex(RhoA/GTP) [ ] + GDP [ ]
   possible catalysts: Complex(TLR2/TLR2 ligand) [ ], Complex(TLR4 ligand/TLR4/MD-2) [ ], Complex(GTP/Ras) [ ], IL-1 [ ]
   inhibitor: RhoGDI [ ]
   PMID: 10359565 PMID: 15210811 PMID: 12244193 PMID: 7565796 PMID: 10816416
142. re305: Complex(RhoA/GTP) [ ] => Complex(RhoA/GDP) [ ] + Pi [ ]
   catalyst: Complex(RhoA/GTP) [ ]
   PMID: 10816416
143. re314: PI3,4-P_sub_2 [ ] => PI3,4,5-P_sub_3 [ ]
144. re315: PKC_zeta [ ] => PKC_zeta (phosphorylated) [ ]
   catalysts: phosphatidyl_br_serine [ ], phosphatidic_br_acid [ ], PDK1* (phosphorylated) [ ]
   PMID: 9748166 PMID: 15210811 PMID: 7818462 PMID: 11078882 PMID: 10021376
145. re316 (transport): PKC_zeta (phosphorylated) [ ] => PKC_zeta (phosphorylated) [  ]
   PMID: 12461784
146. re317: hnRNP A1 [  ] => hnRNP A1 (phosphorylated, phosphorylated, phosphorylated) [  ]
   catalyst: PKC_zeta (phosphorylated) [  ]
   PMID: 7727389
147. re318 (catalysis): hnRNP A1 (phosphorylated, phosphorylated, phosphorylated) [  ] => RNA_br_metabolism [  ]
148. re319: hnRNP A1 (phosphorylated, phosphorylated, phosphorylated) [  ] => hnRNP A1 [  ]
   catalyst: PP2A_br_PP2B [  ]
   PMID: 7727389
149. re320: PI(4)P5K [ ] => PI(4)P5K* [ ]
   catalysts: Complex(RhoA/GTP) [ ], Complex(Rac1/GTP) [ ], phosphatidic_br_acid [ ]
   PMID: 8868471 PMID: 7629060 PMID: 1313792 PMID: 10816416
150. re321: PI4-P [ ] => PI4,5-P_sub_2 [ ]
   catalyst: PI(4)P5K* [ ]
   PMID: 10358929
151. re322: DAG [ ] => phosphatidic_br_acid [ ]
   catalyst: DAG kinase* [ ]
   PMID: 10206945 PMID: 8312127
152. re323: DAG kinase [ ] => DAG kinase* [ ]
   catalyst: Complex(Rac1/GTP) [ ]
   possible catalyst: Ca_super_2+ [ ]
   PMID: 9447972 PMID: 9438377 PMID: 10816416
153. re324 (dissociation): phosphatidyl_br_choline [ ] => phosphatidic_br_acid [ ] + choline [ ]
   catalyst: PLD* [ ]
   PMID: 8268464
154. re326: p47_super_phox [ ] => p47_super_phox (phosphorylated, phosphorylated, phosphorylated, phosphorylated, phosphorylated, phosphorylated) [ ]
   catalysts: PKC_zeta (phosphorylated) [ ], PKC_alpha_    *_br_PKC_beta_ II (phosphorylated, phosphorylated, phosphorylated) [ ], PKC_delta_ * (phosphorylated, phosphorylated) [ ]
   PMID: 8626435 PMID: 11145703 PMID: 14970220 PMID: 12056906 PMID: 7657821 PMID: 15995580
155. re328 (heterodimer association): p67_super_phox [ ] + Complex(Rac1/GTP) [ ] + p40_super_phox [ ] + p47_super_phox (phosphorylated, phosphorylated, phosphorylated, phosphorylated, phosphorylated, phosphorylated) [ ] + Complex(p22_super_phox/gp91_super_phox) [phagosome] => Complex(gp91_super_phox/p22_super_phox/p47_super_phox/Rac1/GTP/p40_super_phox/p67_super_phox) (phosphorylated, phosphorylated, phosphorylated, phosphorylated, phosphorylated, phosphorylated) [phagosome]
   catalyst: phosphatidic_br_acid [ ]
   PMID: 9228059 PMID: 15995580 PMID: 1922386 PMID: 8036496 PMID: 10816416
156. re329 (catalysis): Complex(gp91_super_phox/p22_super_phox/p47_super_phox/Rac1/GTP/p40_super_phox/p67_super_phox) (phosphorylated, phosphorylated, phosphorylated, phosphorylated, phosphorylated, phosphorylated) [phagosome] => ROS_br_production [phagosome]
157. re330: PKC_alpha__br_PKC_beta_ II [ ] => PKC_alpha__br_PKC_beta_ II (phosphorylated) [ ]
   catalyst: PDK1* (phosphorylated) [ ]
   PMID: 10021376
158. re332: PKC_alpha__br_PKC_beta_ II (phosphorylated) [ ] => PKC_alpha__br_PKC_beta_ II (phosphorylated, phosphorylated, phosphorylated) [ ]
   catalyst: PKC_alpha__br_PKC_beta_ II (phosphorylated) [ ]
   PMID: 9013603 PMID: 8805373 PMID: 9218480 PMID: 8749392
159. re334: PKC_alpha__br_PKC_beta_ II (phosphorylated, phosphorylated, phosphorylated) [ ] => PKC_alpha_    *_br_PKC_beta_ II (phosphorylated, phosphorylated, phosphorylated) [ ]
   catalysts: DAG [ ], phosphatidyl_br_serine [ ], Ca_super_2+ [ ]
   PMID: 10506570
160. re336: PLC_beta_  II [ ] => PLC_beta_  II* [ ]
   catalysts: Complex(Rac1/GTP) [ ], Complex(Cdc42/GTP) [ ], Complex(RhoA/GTP) [ ]
   PMID: 9799233 PMID: 10816416
161. re338: PLD [ ] => PLD* [ ]
   catalysts: Complex(Cdc42/GTP) [ ], Complex(Rac1/GTP) [ ], Complex(RhoA/GTP) [ ], PKC_alpha__br_PKC_beta_ II [ ]
   PMID: 8408000 PMID: 15993039 PMID: 12401204 PMID: 8626805 PMID: 7929302 PMID: 10816416
162. re341 (heterodimer association): CD14 [ ] + sTLR2 [ ] => Complex(sTLR2/CD14) [ ]
   PMID: 14662871 PMID: 15928677
163. re343 (heterodimer association): MyD88 [ ] (s28) + MyD88s [ ] => Complex(MyD88s/MyD88) [ ]
   PMID: 15928677
164. re344: NF-_kappa_ B_br_ (p65) [ ] => a385_degraded [ ]
   catalyst: SOCS1 [ ]
   PMID: 14690596
165. re347: NOD1 [ ] => NOD1* [ ]
   catalyst: diaminopimelic_br_   acid [default]
   PMID: 12796777 PMID: 12791997 PMID: 15771576
166. re348: NOD2 [ ] => NOD2* [ ]
   catalyst: muramyl_br_dipeptide [default]
   PMID: 12527755 PMID: 12514169 PMID: 15771576
167. re349 (heterodimer association): NOD1* [ ] + pro-caspase9 [ ] => Complex(pro-caspase9/NOD1*) [ ]
   PMID: 10329646 PMID: 15771576
168. re350 (heterodimer association): NOD2* [ ] + pro-caspase9 [ ] => Complex(pro-caspase9/NOD2*) [ ]
   PMID: 15771576
169. re351 (dissociation): Complex(pro-caspase9/NOD1*) [ ] => caspase9 [ ] + NOD1* [ ]
   catalyst: Complex(pro-caspase9/NOD1*) [ ]
   PMID: 10329646 PMID: 15771576
170. re352 (dissociation): Complex(pro-caspase9/NOD2*) [ ] => caspase9 [ ] + NOD2* [ ]
   catalyst: Complex(pro-caspase9/NOD2*) [ ]
   PMID: 15771576
171. re354 (heterodimer association): NOD1* [ ] + RIP2 [ ] => Complex(RIP2/NOD1*) [ ]
   PMID: 10329646 PMID: 15771576
172. re355 (heterodimer association): NOD2* [ ] + RIP2 [ ] => Complex(RIP2/NOD2*) [ ]
   PMID: 11087742 PMID: 15771576
173. re357 (heterodimer association): RIP2 [ ] + TRIP6 [ ] + TRAF2 [ ] => Complex(RIP2/TRIP6/TRAF2) [ ]
   catalysts: NOD1* [ ], Complex(TLR2/TLR2 ligand) [ ]
   PMID: 15657077
174. re358 (heterodimer association): TRIP6 [ ] + Complex(RIP2/NOD1*) [ ] => Complex(TRIP6/RIP2/NOD1*) [ ]
   PMID: 15657077
175. re359: reduced_br_Trx [ ] => oxidized_br_Trx [ ]
   catalyst: ROS_br_production [phagosome]
   PMID: 11728801
176. re360: oxidized_br_Trx [ ] => reduced_br_Trx [ ]
   catalysts: NADPH [ ], Trx_br_reductase [ ]
   PMID: 9473519 PMID: 9668102
177. re361 (heterodimer association): reduced_br_Trx [ ] + ASK1 [ ] => Complex(reduced_br_Trx/ASK1) [ ]
   PMID: 11920685 PMID: 9564042
178. re362 (dissociation): Complex(reduced_br_Trx/ASK1) [ ] => ASK1 [ ] + oxidized_br_Trx [ ]
   catalyst: ROS_br_production [phagosome]
   PMID: 11920685 PMID: 9564042
179. re363: ASK1 [ ] => ASK1 (phosphorylated) [ ]
   catalyst: ASK1 [ ]
   PMID: 11920685
180. re364: ASK1 (phosphorylated) [ ] => ASK1 (phosphorylated, phosphorylated) [ ]
   catalyst: Akt (phosphorylated, phosphorylated) [ ]
   PMID: 11154276 PMID: 12860525
181. re365 (heterodimer association): ASK1 (phosphorylated) [ ] + Complex(IRAK1/TRAF6/TIFA/Ubc13/Uev1A) (phosphorylated, phosphorylated, ubiquitinated, ubiquitinated) [ ] => Complex(IRAK1/TRAF6/ASK1/TIFA/Ubc13/Uev1A) (phosphorylated, phosphorylated, ubiquitinated, ubiquitinated, phosphorylated) [ ]
   possible catalyst: LPS [ ]
   PMID: 15864310
182. re366 (unknown transition): Complex(IRAK1/TRAF6/MEKK3/TIFA/Ubc13/Uev1A) (phosphorylated, phosphorylated, ubiquitinated, ubiquitinated) [ ] => Complex(TRAF6/MEKK3/IRAK1/TIFA/Ubc13/Uev1A) (ubiquitinated, phosphorylated, phosphorylated, phosphorylated, ubiquitinated) [ ]
   catalyst: Akt (phosphorylated, phosphorylated) [ ]
   PMID: 11387313 PMID: 12860525